# Jup (junction plakoglobin)

Organism: Mus musculus
Source: PhosphoSitePlus regulatory sites

Modified sites with a known effect (1):
- S665 phosphorylation: PDYRKRVsVELTNSL | process: cell adhesion, induced | PMID 32841221

Protein type: Cytoskeletal; Motility/polarity/chemotaxis
UniProt: Q02257
